Organism: Salmonella paratyphi A (strain AKU_12601)

Member: Cobalt transport protein CbiN, gene cbiN (SSPA0794), UniProt B5BG54
  Location: Cell inner membrane; Multi-pass membrane protein
  Function: Part of the energy-coupling factor (ECF) transporter complex CbiMNOQ involved in cobalt import.
  Evidence for the pathway: by sequence model
Member: Cobyric acid synthase, gene cobQ (SSPA0797), UniProt B5BG57
  Function: Catalyzes amidations at positions B, D, E, and G on adenosylcobyrinic A,C-diamide. NH(2) groups are provided by glutamine, and one molecule of ATP is hydrogenolyzed for each amidation.
  Evidence for the pathway: by sequence model

Sub-pathway: precorrin-2 from uroporphyrinogen III
Step 1 of 1: Siroheme synthase, gene cysG (SSPA3121), UniProt B5BH22, EC 2.1.1.107, 1.3.1.76, 4.99.1.4
  uroporphyrinogen III + 2 S-adenosyl-L-methionine = precorrin-2 + 2 S-adenosyl-L-homocysteine + H(+) [RHEA:32459]
  precorrin-2 + NAD(+) = sirohydrochlorin + NADH + 2 H(+) [RHEA:15613]
  siroheme + 2 H(+) = sirohydrochlorin + Fe(2+) [RHEA:24360]
  Evidence for the pathway: by sequence model

Sub-pathway: sirohydrochlorin from precorrin-2
Step 1 of 1: Siroheme synthase, gene cysG (SSPA3121), UniProt B5BH22, EC 2.1.1.107, 1.3.1.76, 4.99.1.4
  uroporphyrinogen III + 2 S-adenosyl-L-methionine = precorrin-2 + 2 S-adenosyl-L-homocysteine + H(+) [RHEA:32459]
  precorrin-2 + NAD(+) = sirohydrochlorin + NADH + 2 H(+) [RHEA:15613]
  siroheme + 2 H(+) = sirohydrochlorin + Fe(2+) [RHEA:24360]
  Evidence for the pathway: by sequence model

Sub-pathway: cob(II)yrinate a,c-diamide from sirohydrochlorin (anaerobic route)
Step 6 of 10: Cobalt-precorrin-5B C(1)-methyltransferase, gene cbiD (SSPA0784), UniProt B5BG44, EC 2.1.1.195
  Co-precorrin-5B + S-adenosyl-L-methionine = Co-precorrin-6A + S-adenosyl-L-homocysteine [RHEA:26285]
  Evidence for the pathway: by sequence model

Sub-pathway: adenosylcobalamin from cob(II)yrinate a,c-diamide
Step 7 of 7: Adenosylcobinamide-GDP ribazoletransferase, gene cobS (SSPA0799), UniProt B5BG59, EC 2.7.8.26
  alpha-ribazole + adenosylcob(III)inamide-GDP = adenosylcob(III)alamin + GMP + H(+) [RHEA:16049]
  alpha-ribazole 5'-phosphate + adenosylcob(III)inamide-GDP = adenosylcob(III)alamin 5'-phosphate + GMP + H(+) [RHEA:23560]
  Cofactors: Mg(2+)
  Location: Cell inner membrane; Multi-pass membrane protein
  Function: Joins adenosylcobinamide-GDP and alpha-ribazole to generate adenosylcobalamin (Ado-cobalamin). Also synthesizes adenosylcobalamin 5'-phosphate from adenosylcobinamide-GDP and alpha-ribazole 5'-phosphate.
  Evidence for the pathway: by sequence model

Pathway: adenosylcobalamin biosynthesis (cofactor biosynthesis) in Salmonella paratyphi A (strain AKU_12601).
